Pathway figure: Upregulation of Taurine Biosynthesis and Bile Acid Conjugation with Taurine through FXR in a Mouse Model with Human-like Bile Acid Composition
Paper: Upregulation of Taurine Biosynthesis and Bile Acid Conjugation with Taurine through FXR in a Mouse Model with Human-like Bile Acid Composition. Teruo Miyazaki, et al. Metabolites. 2023 Jul;13(7):824. PMC10385265, F1

Caption: The species differences in BA synthesis in the liver between humans and mice (A), and the FXR regulation of the BA synthesis, BA amidation, and taurine synthesis pathways (B,C). The primary BAs, CA and CDCA, are metabolized from cholesterol and then further converted to the secondary BAs, DCA and LCA, respectively, by the intestinal bacteria in humans. In the mouse liver, CDCA is further metabolized to MCAs by Cyp2c70, and the secondary BAs are converted back to the respective primary BA by Cyp2a12. Consequently, CA and MCAs are the main BAs in mice. The mouse-specific reactions are shown in orange. The human-type BAs act as endogenous FXR agonists, and the order of ligand activity is CDCA > DCA > LCA > CA. On the other hand, MCAs behave as endogenous FXR antagonists. The gene expression of the rate-limiting enzymes in BA synthesis, BA amidation, and taurine synthesis might be regulated by FXR. Blue arrow and red line with head show the acceleration and inhibition, respectively. The orange line and the arrow show the BAs in the mouse liver and the mouse-specific metabolic pathway. Abbreviations: BA, bile acid; BAAT, bile acid-coenzyme A:amino acid N-acetyltransferase; BACS, ATP-dependent microsomal bile acid coenzyme A synthetase; CA, cholic acid; CDCA, chenodeoxycholic acid; CDO, cysteine dioxygenase; CSD, cysteine sulfinate decarboxylase; CYP7, CYP, cytochrome P450; DCA, deoxycholic acid; FMO1, flavin containing monooxygenase 1; FXR, farnesoid X receptor; LCA, lithocholic acid; MCA, muricholic acid.
